rebeccamycin biosynthesis (MetaCyc pathway; reactions matched in BKMS-react)

1. tryptophan + FADH2 + chloride + O2 + H+ = 7-chloro-L-tryptophan + FAD + 2 H2O
   enzyme: tryptophan 7-halogenase (EC 1.14.19.9)
   note: natural substrates
   ids: MetaCyc RXN-10842; SABIO-RK 14708; BRENDA BR48866
2. 4'-demethylrebeccamycin + S-adenosyl-L-methionine = rebeccamycin + S-adenosyl-L-homocysteine
   enzyme: demethylrebeccamycin-D-glucose O-methyltransferase (EC 2.1.1.164)
   note: natural substrates
   ids: MetaCyc RXN-10847; BRENDA BR49136
3. 4'-O-demethylrebeccamycin + H2O = dichloro-arcyriaflavin A + beta-D-glucose
   enzyme: 4'-demethylrebeccamycin synthase (EC 4.3.3.5)
   note: natural substrates
   ids: MetaCyc RXN-10846; BRENDA BR49244
4. 3-(7-chloroindol-3-yl)-2-iminopropanoate + hydrogen peroxide = 3,4-bis(7-chloro-1H-indol-3-yl)-2,5-diiminohexanedioate + H2O
   enzyme: dichlorochromopyrrolate synthase (EC 1.21.98.2)
   note: natural substrates
   ids: MetaCyc RXN-16966
5. 7-chloro-L-tryptophan + O2 = 2-imino-3-(7-chloroindol-3-yl)propanoate + H2O2
   enzyme: 7-chloro-L-tryptophan oxidase (EC 1.4.3.23)
   note: natural substrates
   ids: MetaCyc RXN-10843; BRENDA BR49130
6. 3,4-bis(7-chloro-1H-indol-3-yl)-2,5-diiminohexanedioate + H+ = dichlorochromopyrrolate + ammonium
   enzyme: no enzyme assigned
   note: natural substrates
   ids: MetaCyc RXN-18336
7. dichlorochromopyrrolate + 4 O2 + 4 NADH + 4 H+ = dichloroarcyriaflavin A + 2 CO2 + 6 H2O + 4 NAD+
   enzyme: dichloroarcyriaflavin A synthase (EC 1.13.12.17)
   note: natural substrates
   ids: MetaCyc RXN-10845; BRENDA BR49133
Gene names in square brackets are Swiss-Prot proteins with that EC number.